2-hydroxyphytanoyl-CoA(4-) (Homo sapiens): relations recorded in Recon X
The pairs below are inferred automatically from reactions and complexes. Any citations are for those, not for the pair itself.

2-hydroxyphytanoyl-CoA(4-) is produced from 2-oxoglutarate(2-) [PMID 8954107, 9326940]; phytanoyl-CoA(4-) [PMID 8954107, 9326940].
2-hydroxyphytanoyl-CoA(4-) is used to produce formyl-CoA(4-) [PMID 8144536, 10468558, 11356164, 11591435]; pristanal [PMID 10468558]; pristanic acid [PMID 8144536, 11356164, 11591435].